Paper: PMC12680572
Pathway figure: Robust Nanocatalyst Incorporating Multi‐Walled Carbon Nanotubes Infused with Magnetic Nanoparticles and Biguanide–Silver Nanoparticles for Multicomponent Synthesis of Benzopyrano‐Pyrimidines
